KIF5A: pathway-derived functional interactions
Reactome functional interaction network. Organism: Homo sapiens.

KIF5A is functionally linked, without direction, to [same complex, shared input] ACTR10, ACTR1A, ARCN1, CAPZA1, CAPZA2, CAPZA3, CAPZB, CDC42, COPA, COPB1, COPB2, COPE, COPG1, COPG2, COPZ1, COPZ2, DCTN1, DCTN2, DCTN3, DCTN4, DCTN5, DCTN6, KDELR1, KDELR2, KDELR3, KLC1, KLC2, KTN1, RAB1B, RAC1, RHOA, RHOG, SEC22B, SURF4, TMED10, TMED2, TMED3, TMED7, TMED9.
KIF5A is functionally linked, without direction, to [shared input] ACTR1B, BNIP1, DYNC1H1, DYNC1I1, DYNC1I2, DYNC1LI1, DYNC1LI2, DYNLL1, DYNLL2, HLA-DPA1, HLA-DPB1, HLA-DQA1, HLA-DQA2, HLA-DQB1, HLA-DQB2, HLA-DRA, HLA-DRB1, HLA-DRB3, HLA-DRB4, HLA-DRB5, NBAS, OSBPL1A, RAB7A, RILP, RINT1, SPTBN2, STX18, USE1, ZW10.